Pathway figure: CL in mitochondrial protein translocation and morphology
Paper: Role of Cardiolipin in Mitochondrial Signaling Pathways. Jan Dudek. Front Cell Dev Biol. 2017;5:90. PMC5626828, Figure 2

Caption: The role of CL in mitochondrial protein translocation and morphology. (A) Protein translocases in the OM and IM are dependent on CL. Protein translocation is regulated by phosphorylation of components of the TOM complex. Mistargeted proteins activate the UPRam signaling pathway. (B) OM fusion is mediated by MFN1 and MFN2, fusion of the IM requires OPA1. See main text for a detailed description of the role of CL in the function of OPA1. The phospholipase MitoPLD converts CL into phosphatidic acid (PA), which facilitates MFN-mediated fusion. Fission is mediated by recruitment of DRP1 oligomers to the OM, where it interacts with CL. DRP1 oligomerization is intensively regulated by posttranslational modification. OM, outer membrane; IM, inner membrane; IMS, intermembrane space.
